Target: NCF1
Organism: Homo sapiens
Identifier: P14598
Protein name: Neutrophil cytosol factor 1

Regulation collected from pathway and interaction resources:
1. PRKCA (Protein kinase C alpha type) activates NCF1 [HINT, HPRD, KEGG, NetworKIN, PhosphoNetworks, PhosphoSite, Reactome, SIGNOR, SPIKE, Wang, iPTMnet, phosphoELM; PMID 12056906, 17069809, 11145703, 8089108, 12734380, 17570479, 7520867, 8626435, 94375440, 96198102, 9857051, 10559253, 15657040, 17217339, 22460559, 23002436, 23085266, 23119229, 24632950, 24970888, 31736979]
2. PRKCB (Protein kinase C beta type) activates NCF1 [BioGRID, HINT, HPRD, PhosphoPoint, PhosphoSite, Reactome, SIGNOR, SPIKE, TCRcuration, Wang, iPTMnet, phosphoELM; PMID 11120743, 12056906, 17069809, 11145703, 8089108, 12734380, 8626435, 94375440, 96198102, 16375898, 27809835, 30093530, 31811262, 32531347, 10336447, 23109003]
3. PRKCD (Protein kinase C delta type) activates NCF1 [HINT, HPRD, PhosphoSite, Reactome, SIGNOR, SPIKE, TCRcuration, iPTMnet, phosphoELM; PMID 12056906, 17069809, 11145703, 8089108, 12734380, 8626435, 94375440, 96198102, 9857051, 16297854, 7657821, 24632950, 10336447, 23109003]
4. MAPK14 (Mitogen-activated protein kinase 14) acts on NCF1 [HPRD, NetworKIN, PhosphoNetworks, PhosphoSite, Reactome, iPTMnet, phosphoELM; PMID 15629715, 11485312, 11535139, 17570479, 7520867, 8089108, 8626435, 94375440]
5. MAPK3 (Mitogen-activated protein kinase 3) activates NCF1 [PhosphoNetworks, PhosphoSite, SIGNOR, iPTMnet, phosphoELM; PMID 11485312, 11535139, 15629715, 7520867, 8089108, 8626435, 94375440, 16778989]
6. PRKCZ (Protein kinase C zeta type) activates NCF1 [BioGRID, HINT, HPRD, InnateDB, PhosphoSite, Reactome, SIGNOR, iPTMnet, phosphoELM; PMID 11145703, 12056906, 27040869, 8089108, 12734380, 8626435, 94375440, 96198102]
7. AKT1 (RAC-alpha serine/threonine-protein kinase) activates NCF1 [HPRD, InnateDB, PhosphoSite, SIGNOR, iPTMnet, phosphoELM; PMID 12734380, 20920494, 25761062, 26774451, 33139577, 34264265, 10559253]
8. CSNK2A1 (Casein kinase II subunit alpha) acts on NCF1 [HPRD, PhosphoSite, iPTMnet, phosphoELM; PMID 11535139, 8089108, 11485312, 15629715, 8626435]
9. CSNK2A2 (Casein kinase II subunit alpha') acts on NCF1 [HPRD, PhosphoPoint, PhosphoSite, phosphoELM; PMID 11535139, 8089108, 11485312, 15629715, 8626435]
10. CSNK2B (Casein kinase II subunit beta) acts on NCF1 [HPRD, PhosphoSite; PMID 11485312, 11535139, 8089108, 15629715, 8626435]
11. PAK1 (Serine/threonine-protein kinase PAK 1) activates NCF1 [HPRD, InnateDB, NCI-PID, Wang; PMID 12855698, 16099876, 7618083, 10559253, 18160398]
12. RAC1 (Ras-related C3 botulinum toxin substrate 1) activates NCF1 [HINT, HPRD, Wang; PMID 11893732, 38355798, 9255350]
13. CYBB (NADPH oxidase 2) acts on NCF1 [HPRD, REACH, Wang; PMID 11893732, 34869603]
14. MAPK1 (Mitogen-activated protein kinase 1) activates NCF1 [NetworKIN, PhosphoSite, SIGNOR, iPTMnet, phosphoELM; PMID 17570479, 16778989]
15. IRAK4 (Interleukin-1 receptor-associated kinase 4) activates NCF1 [InnateDB, PhosphoSite, SIGNOR, Wang, iPTMnet, phosphoELM; PMID 17217339]
16. SPI1 (Transcription factor PU.1) acts on NCF1 [SPIKE; PMID 9211934]
17. Signalling regulators without a cited paper, each acts on NCF1: AKT3, ROCK2 [PhosphoSite]; PDK1, PRKX, PRKY [PhosphoSite, phosphoELM]
18. Signalling regulators without a cited paper, each activates NCF1: PRKACA [KEGG, PhosphoSite, iPTMnet, phosphoELM]; PRKCG, VCAM1 [Wang]
19. HBP1 (HMG box-containing protein 1) represses transcription of NCF1 [DoRothEA-A, GOA, SIGNOR, TFactS, TRRUST, DoRothEA confidence A; PMID 15024088, 18258815]
20. AHR (Aryl hydrocarbon receptor) induces transcription of NCF1 [Pavlidis2021; PMID 19559082]
21. SPI1 (Transcription factor PU.1) induces transcription of NCF1 [ARACNe-GTEx, DoRothEA-A, HOCOMOCO, JASPAR, PAZAR, RegNetwork, TFactS, TRED, DoRothEA confidence A; PMID 9211934]
22. Phosphorylation at Thr133 by IRAK4 [PhosphoSite, SIGNOR; PMID 17217339]
23. Phosphorylation at Thr138 by IRAK4 [PhosphoSite]
24. Phosphorylation at Thr153 by IRAK4 [PhosphoSite]
25. Phosphorylation at Ser208 by CSNK2A1 [KEA, PhosphoSite, phosphoELM; PMID 11485312, 11535139]; CSNK2A2 [KEA, PhosphoSite, phosphoELM; PMID 11485312, 11535139]; CSNK2B [KEA; PMID 11485312, 11535139]
26. Phosphorylation at Ser283 by CSNK2A1 [KEA, PhosphoSite, phosphoELM; PMID 11485312, 11535139]; CSNK2A2 [KEA, PhosphoSite, phosphoELM; PMID 11485312, 11535139]; CSNK2B [KEA; PMID 11485312, 11535139]
27. Phosphorylation at Ser288 by IRAK4 [PhosphoSite, SIGNOR; PMID 17217339]
28. Phosphorylation at Ser303 by PRKCA [KEA, PhosphoNetworks, PhosphoSite, Reactome, SIGNOR, phosphoELM; PMID 11145703, 12056906, 7520867, 8089108, 8626435, 94375440]; PRKCZ [KEA, Reactome, SIGNOR; PMID 11145703, 12056906, 8089108, 8626435, 94375440]; PRKCD [KEA, PhosphoSite, Reactome, SIGNOR, phosphoELM; PMID 11145703, 12056906, 8089108, 8626435, 94375440]; PRKCB [KEA, PhosphoSite, Reactome, SIGNOR, phosphoELM; PMID 11145703, 12056906, 8089108, 8626435, 94375440]; PRKACA [PhosphoSite, phosphoELM]; PRKX [PhosphoSite, phosphoELM]; PRKY [PhosphoSite, phosphoELM]
29. Phosphorylation at Ser304 by PRKCA [KEA, PhosphoNetworks, PhosphoSite, Reactome, SIGNOR, phosphoELM; PMID 11145703, 12056906, 12734380, 17570479, 7520867, 8089108, 8626435, 94375440]; PRKCZ [KEA, PhosphoSite, Reactome, SIGNOR, phosphoELM; PMID 11145703, 12056906, 12734380, 8089108, 8626435, 94375440]; PRKCD [KEA, PhosphoSite, Reactome, SIGNOR, phosphoELM; PMID 11145703, 12056906, 12734380, 8089108, 8626435, 94375440]; PRKCB [KEA, PhosphoSite, Reactome, SIGNOR, phosphoELM; PMID 11145703, 12056906, 12734380, 8089108, 8626435, 94375440]; AKT1 [PhosphoSite, SIGNOR, phosphoELM; PMID 10559253]; AKT3 [PhosphoSite]; PDK1 [PhosphoSite, phosphoELM]
30. Phosphorylation at Ser315 by PRKCA [KEA, PhosphoNetworks, PhosphoSite, SIGNOR, phosphoELM; PMID 11145703, 12056906, 8626435, 96198102]; PRKCZ [KEA, SIGNOR; PMID 11145703, 12056906, 8626435, 96198102]; PRKCD [KEA, PhosphoSite, SIGNOR, phosphoELM; PMID 11145703, 12056906, 8626435, 96198102]; PRKCB [KEA, PhosphoSite, SIGNOR, phosphoELM; PMID 11145703, 12056906, 8626435, 96198102]
31. Phosphorylation at Ser320 by PRKCA [KEA, PhosphoNetworks, PhosphoSite, Reactome, SIGNOR, phosphoELM; PMID 12056906, 7520867, 8089108, 8626435, 94375440]; PRKCD [KEA, PhosphoSite, Reactome, SIGNOR, phosphoELM; PMID 12056906, 8089108, 8626435, 94375440]; PRKCB [KEA, PhosphoSite, Reactome, SIGNOR, phosphoELM; PMID 12056906, 8089108, 8626435, 94375440]; PRKCZ [Reactome, SIGNOR; PMID 12056906]; IRAK4 [PhosphoSite, SIGNOR, phosphoELM; PMID 17217339]; PRKACA [PhosphoSite, phosphoELM]; PRKX [PhosphoSite, phosphoELM]; PRKY [PhosphoSite, phosphoELM]
32. Phosphorylation at Ser328 by PRKCA [KEA, PhosphoNetworks, PhosphoSite, Reactome, SIGNOR, phosphoELM; PMID 12056906, 12734380, 17570479, 7520867, 8089108, 8626435, 94375440]; PRKCD [KEA, PhosphoSite, Reactome, SIGNOR, phosphoELM; PMID 12056906, 12734380, 8089108, 8626435, 94375440]; PRKCB [KEA, PhosphoSite, Reactome, SIGNOR, phosphoELM; PMID 12056906, 12734380, 8089108, 8626435, 94375440]; PRKCZ [Reactome, SIGNOR; PMID 12056906]; AKT1 [PhosphoSite, SIGNOR, phosphoELM; PMID 10559253]; PRKACA [PhosphoSite, phosphoELM]; AKT3 [PhosphoSite]; PRKX [PhosphoSite, phosphoELM]; PRKY [PhosphoSite, phosphoELM]; PDK1 [PhosphoSite, phosphoELM]
33. Phosphorylation at Ser345 by MAPK3 [KEA, PhosphoNetworks, PhosphoSite, SIGNOR, phosphoELM; PMID 15629715, 7520867, 8089108, 8626435, 94375440, 16778989]; MAPK14 [KEA, PhosphoNetworks, PhosphoSite, Reactome, phosphoELM; PMID 15629715, 17570479, 7520867, 8089108, 8626435, 94375440]; MAPK1 [KEA, PhosphoSite, SIGNOR, phosphoELM; PMID 17570479, 16778989]; IRAK4 [PhosphoSite, SIGNOR, phosphoELM; PMID 17217339]; ROCK2 [PhosphoSite]
34. Phosphorylation at Ser348 by MAPK14 [KEA, PhosphoNetworks, PhosphoSite, phosphoELM; PMID 11485312, 11535139, 15629715, 17570479, 8089108, 8626435]; MAPK3 [KEA, PhosphoNetworks, PhosphoSite, phosphoELM; PMID 11485312, 11535139, 15629715, 8089108, 8626435]; CSNK2A1 [KEA, PhosphoSite, phosphoELM; PMID 11485312, 11535139, 15629715, 8089108, 8626435]; CSNK2A2 [KEA, PhosphoSite, phosphoELM; PMID 11485312, 11535139, 15629715, 8089108, 8626435]; CSNK2B [KEA; PMID 11485312, 11535139, 15629715, 8089108, 8626435]; PRKCA [PhosphoSite, Reactome, phosphoELM; PMID 8626435]; PRKCD [PhosphoSite, Reactome, SIGNOR; PMID 24632950]; IRAK4 [PhosphoSite, phosphoELM]; PRKACA [PhosphoSite, phosphoELM]; PRKX [PhosphoSite, phosphoELM]; PRKY [PhosphoSite, phosphoELM]
35. Phosphorylation at Thr356 by IRAK4 [PhosphoSite, SIGNOR; PMID 17217339]
36. Phosphorylation at Ser359 by PRKCA [KEA, PhosphoSite, SIGNOR, phosphoELM; PMID 12056906, 8626435, 9857051]; PRKCD [KEA, PhosphoSite, SIGNOR, phosphoELM; PMID 12056906, 8626435, 9857051]; PRKCZ [SIGNOR; PMID 12056906]; PRKCB [PhosphoSite, SIGNOR, phosphoELM; PMID 12056906]; IRAK4 [PhosphoSite, phosphoELM]; PRKACA [PhosphoSite, phosphoELM]; PRKX [PhosphoSite, phosphoELM]; PRKY [PhosphoSite, phosphoELM]
37. Phosphorylation at Ser370 by PRKCA [KEA, PhosphoSite, SIGNOR, phosphoELM; PMID 12056906, 8626435, 9857051]; PRKCD [KEA, PhosphoSite, SIGNOR, phosphoELM; PMID 12056906, 8626435, 9857051]; PRKCZ [SIGNOR; PMID 12056906]; PRKCB [PhosphoSite, SIGNOR, phosphoELM; PMID 12056906]; IRAK4 [PhosphoSite, phosphoELM]; PRKACA [PhosphoSite, phosphoELM]; PRKX [PhosphoSite, phosphoELM]; PRKY [PhosphoSite, phosphoELM]
38. Phosphorylation at Ser379 by PRKCD [KEA, PhosphoSite, SIGNOR, phosphoELM; PMID 12056906, 94375440, 24632950]; PRKCA [KEA, PhosphoNetworks, PhosphoSite, SIGNOR, phosphoELM; PMID 12056906, 94375440]; PRKCB [KEA, PhosphoSite, SIGNOR, phosphoELM; PMID 12056906, 94375440]; PRKCZ [SIGNOR; PMID 12056906]
39. Binding partners, no direction known: ABI1 [HPRD, Lit-BM-17, SPIKE; PMID 12681507]; ACTB [BioGRID, HINT, HPRD, Lit-BM-17, SPIKE; PMID 11027608, 16375898]; FASLG [HPRD, SPIKE; PMID 11741599, 19807924]; NCF1 [HINT, HPRD; PMID 12356722, 12732142, 7938008]; NCF2 [BioGRID, DIP, DOMINO, HINT, HPRD, HuRI, InnateDB, IntAct, Lit-BM-17, SPIKE, Wang; PMID 10486263, 8676437, 19129478, 11796733, 12169629, 16052631, 16297854, 16782902, 38355798, 7938008, 8550629, 11248021, 11893732, 9121467, 8760383, 15657040, 32296183]; NCF4 [BioGRID, HINT, HPRD, LMPID, Lit-BM-17, Wang; PMID 11258927, 11796733, 15657040, 9083043, 11893732, 9121467]; PLA2G4A [InnateDB, Lit-BM-17; PMID 12913107, 16844764, 18765662]; RELA [DOMINO, IntAct, Lit-BM-17, SPIKE; PMID 12618429]; TRAF4 [BioGRID, HINT, HPRD, HuRI, InnateDB, IntAct, Lit-BM-17; PMID 12023963, 16052631, 16330715, 32296183]; TRIM9 [HPRD, SPIKE; PMID 16189514]; WASF1 [HPRD, InnateDB; PMID 12855698]; WBP11 [HPRD, InnateDB; PMID 11375989]

Intercellular roles and location: intracellular
NetPath pathways: Advanced glycation end-products (AGE/RAGE); Brain-derived neurotrophic factor (BDNF); Tumor necrosis factor (TNF) alpha
SignaLink pathways: T-cell receptor